PMT1 (SGD:S000002253)
Organism: Saccharomyces cerevisiae S288C
Type: Gene Ontology causal activity model

Annotated activities:
- PMT1 has dolichyl-phosphate-mannose-protein mannosyltransferase activity [direct assay: PMID 8367478]
- PMT1 acts in protein O-linked glycosylation via mannose [genetic interaction: PMID 21231968]
- PMT1 acts in obsolete protein exit from endoplasmic reticulum [genetic interaction: PMID 21147851]
- PMT1 acts in regulation of endoplasmic reticulum unfolded protein response [mutant phenotype: PMID 23704572]
- PMT1 acts in ERAD pathway [genetic interaction: PMID 21147851]
Other statements:
- PMT1 (located in endoplasmic reticulum) [high throughput direct assay: PMID 26928762]
- PMT1 (part of dolichyl-phosphate-mannose-protein mannosyltransferase Pmt1p-Pmt2p dimer complex) [direct assay: PMID 12551906]
- PMT1 (part of dolichyl-phosphate-mannose-protein mannosyltransferase Pmt1p-Pmt3p dimer complex) [direct assay: PMID 12551906]